Crosstalk between the UPR and autophagy pathway contributes to handling cellular stress in neurodegenerative disease
Crosstalk between the UPR and autophagy pathway contributes to handling cellular stress in neurodegenerative disease. René L. Vidal, et al. Autophagy. 2012 Jun 1;8(6):970-972. PMC3427262, F1

Figure 1. Signaling crosstalk between the UPR and autophagy in the nervous system. mHTT pathogenesis triggers ER stress, engaging UPR stress sensors. Activated ERN1/IRE1 induces the TRAF2-MAPK8 pathway, inducing autophagy independent of XBP1. PERK activation and phosphorylation of EIF2S1/eIF2α, leads to upregulation of ATG12 possibly through the transcriptional activity of ATF4. XBP1 negatively regulates the levels of FOXO1, inducing its degradation by the proteasome. Then, inactivation of XBP1 protects against HD due to increased accumulation of FOXO1 and the upregulation of its target genes, which include many autophagy regulators. Signaling events related with aging (i.e., insulin and IGF1 signaling) may intersect in FOXO1 and XBP1 to modulate autophagy levels in HD.

Text mining of the figure suggests these Homo sapiens genes: BECN1, ATG12, ATG5, ATF4, EIF2A, BCL2, TRAF2, FOXO1, IGF1, IRS2
Text mining of the figure suggests these Mus musculus genes: Becn1, Atg12, Atg5, Atf4, Eif2a, Bcl2, Traf2, Foxo1, Igf1, Irs2
